CLD1 (SGD:S000003342)
Organism: Saccharomyces cerevisiae S288C
Type: Gene Ontology causal activity model

Annotated activities:
- CLD1 has A2-type glycerophospholipase activity [mutant phenotype: PMID 19244244]
- CLD1 acts in cardiolipin metabolic process [genetic interaction: PMID 19244244]
- CLD1 acts in cardiolipin acyl-chain remodeling [mutant phenotype: PMID 23637464]
Other statements:
- CLD1 (located in mitochondrial inner membrane) [direct assay: PMID 23637464]
- CLD1 (located in mitochondrion) [direct assay: PMID 19244244]